SNORA12 (Homo sapiens): relations recorded in Comparative Toxicogenomics Database

SNORA12 is affected by Lactic Acid [PMID 30851411]; bis(2-chloroethyl) sulfide [PMID 25102026]; bisphenol A [PMID 30903817]; cisplatin [PMID 27392435]; dicrotophos [PMID 28302478].